serpin
Organism: Homo sapiens
Source: OmniPath, functional category of intercellular communication
Parent category: secreted peptidase inhibitor

Members (1):
1. SERPINA1